Pathway figure: Proposed model for the synergistic effect of docetaxel and resveratrol
Paper: Resveratrol chemosensitizes HER-2-overexpressing breast cancer cells to docetaxel chemoresistance by inhibiting docetaxel-mediated activation of HER-2–Akt axis. B S Vinod, et al. Cell Death Discov. 2015;1:15061. PMC4979566, Figure 6
Possible Homo sapiens genes, matched automatically to the figure's text: NFKB1, AKT1, MAPK3, MAPK1, AKT2, ERBB3, PIK3CG, PIK3R3, JUNB, FOSL2, JUN, BAD, ERBB2, MAPK14, BIRC5, AKT3, MAPK8, PIK3R5, JUND, XIAP, MAPK12, MAPK13, PIK3CB, PIK3CD, PIK3R6, PIK3R4, PIK3CA, MAPK10, FOSL1, MAPK9, MAPK11, BCL2, FOSB, FOS

Caption: Proposed model for the synergistic effect of docetaxel and resveratrol. Resveratrol downregulates docetaxel-induced upregulation of HER-2, Akt and MAPKs, while that of NF-κB is unaffected. The study postulates that docetaxel-induced upregulation of HER-2–Akt signaling and the downregulation of the same by resveratrol is the main mechanism governing the synergistic effect of docetaxel and resveratrol in HER-2-overexpressing breast cancer cells. Although MAPK pathway does not regulate the synergism, it is getting activated by docetaxel and downregulated by resveratrol. The bold lines indicate the signaling pathways regulating the synergism, whereas the dotted lines represent those that do not have any role in the same.
